Adenosylcobalamin biosynthesis in Methanococcus vannielii (strain ATCC 35089 / DSM 1224 / JCM 13029 / OCM 148 / SB)

Class: Cofactor biosynthesis

Member: Cobalt transport protein CbiN, gene cbiN (Mevan_0791), UniProt A6UQC5
  Location: Cell membrane; Multi-pass membrane protein
  Function: Part of the energy-coupling factor (ECF) transporter complex CbiMNOQ involved in cobalt import.
  Evidence for the pathway: by sequence model
Member: Probable cobalamin biosynthesis protein CobD, gene cobD (Mevan_0238), UniProt A6UNS5
  Location: Cell membrane; Multi-pass membrane protein
  Function: Converts cobyric acid to cobinamide by the addition of aminopropanol on the F carboxylic group.
  Evidence for the pathway: by sequence model
Member: Probable cobyric acid synthase, gene cobQ (Mevan_0530), UniProt A6UPL5
  Function: Catalyzes amidations at positions B, D, E, and G on adenosylcobyrinic A,C-diamide. NH(2) groups are provided by glutamine, and one molecule of ATP is hydrogenolyzed for each amidation.
  Evidence for the pathway: by sequence model

Sub-pathway: cob(II)yrinate a,c-diamide from sirohydrochlorin (anaerobic route)
Step 6 of 10: Cobalt-precorrin-5B C(1)-methyltransferase, gene cbiD (Mevan_0518), UniProt A6UPK3, EC 2.1.1.195
  Co-precorrin-5B + S-adenosyl-L-methionine = Co-precorrin-6A + S-adenosyl-L-homocysteine [RHEA:26285]
  Function: Catalyzes the methylation of C-1 in cobalt-precorrin-5B to form cobalt-precorrin-6A.
  Evidence for the pathway: by sequence model
Step 8 of 10: Probable cobalt-precorrin-6B C(15)-methyltransferase (decarboxylating), gene cbiT (Mevan_0536), UniProt A6UPM1, EC 2.1.1.196
  Co-precorrin-6B + S-adenosyl-L-methionine = Co-precorrin-7 + S-adenosyl-L-homocysteine + CO2 [RHEA:36067]
  Evidence for the pathway: by sequence model
Step 10 of 10: Cobyrinate a,c-diamide synthase, gene cbiA (Mevan_0787), UniProt A6UQC1, EC 6.3.5.11, 6.3.5.12
  cob(II)yrinate + 2 L-glutamine + 2 ATP + 2 H2O = cob(II)yrinate a,c diamide + 2 L-glutamate + 2 ADP + 2 phosphate + 2 H(+) [RHEA:26289]
  Ni-sirohydrochlorin + 2 L-glutamine + 2 ATP + 2 H2O = Ni-sirohydrochlorin a,c-diamide + 2 L-glutamate + 2 ADP + 2 phosphate + 2 H(+) [RHEA:52896]
  Cofactors: Mg(2+)
  Function: Catalyzes the ATP-dependent amidation of the two carboxylate groups at positions a and c of cobyrinate, using either L-glutamine or ammonia as the nitrogen source. Involved in the biosynthesis of the unique nickel-containing tetrapyrrole coenzyme F430, the prosthetic group of methyl-coenzyme M reductase (MCR), which plays a key role in methanogenesis and anaerobic methane oxidation. Catalyzes the ATP-dependent amidation of the two carboxylate groups at positions a and c of Ni-sirohydrochlorin, using L-glutamine or ammonia as the nitrogen source.
  Evidence for the pathway: by sequence model
